Equation: 7,8-dihydroneopterin 2',3'-cyclic phosphate + H2O = 7,8-dihydroneopterin 2'-phosphate + H(+)
Participants:
- 7,8-dihydroneopterin 2',3'-cyclic phosphate [7,8-dihydro-D-neopterin 2',3'-cyclic phosphate(1−)]: CHEBI:58854; formula C9H11N5O6P, charge -1; SMILES Nc1nc2c(c(=O)[nH]1)N=C([C@H](O)[C@H]1COP(=O)([O-])O1)CN2
- H2O [water]: CHEBI:15377; formula H2O, charge 0; SMILES O
- 7,8-dihydroneopterin 2'-phosphate [7,8-dihydroneopterin 2'-phosphate(2−)]: CHEBI:72777; formula C9H12N5O7P, charge -2; SMILES Nc1nc2c(c(=O)[nH]1)N=C([C@H](O)[C@@H](CO)OP(=O)([O-])[O-])CN2
- H(+) [hydron]: CHEBI:15378; formula H, charge 1; SMILES [H+]
Reaction SMILES (left to right): NC1=NC2=C(N=C([C@H](O)[C@H]3COP(=O)([O-])O3)CN2)C(=O)N1.[H]O[H]>>NC1=NC2=C(N=C([C@H](O)[C@@H](CO)OP(=O)([O-])[O-])CN2)C(=O)N1.[H+]
Status: approved, chemically balanced.

Enzymes curated in Swiss-Prot (1 proteins, 1 organisms):
- Methanocaldococcus jannaschii (strain ATCC 43067 / DSM 2661 / JAL-1 / JCM 10045 / NBRC 100440) (Methanococcus jannaschii): mptB (Q58247; experimental; PMID:19746965)

Literature: PMID:19746965

Enzyme classification: EC 3.1.4.56, 7,8-dihydroneopterin 2',3'-cyclic phosphate phosphodiesterase
Gene Ontology function: GO:0044688 7,8-dihydro-D-neopterin 2',3'-cyclic phosphate phosphodiesterase activity
Cross-references: MetaCyc RXN-12357; KEGG R10345
Rhea entry RHEA:35803.
